Ortholog: NAD+ dependent glucose-6-phosphate dehydrogenase
KEGG ortholog K19243
Symbol: azf
EC: 1.1.1.388

Reactions catalysed
  D-Glucose 6-phosphate + NAD+ <=> D-Glucono-1,5-lactone 6-phosphate + NADH + H+ (R10520)
  beta-D-Glucose 6-phosphate + NAD+ <=> D-Glucono-1,5-lactone 6-phosphate + NADH + H+ (R10907)

Pathways
  Pentose phosphate pathway (map00030)
  Metabolic pathways (map01100)
  Biosynthesis of secondary metabolites (map01110)
  Microbial metabolism in diverse environments (map01120)
  Carbon metabolism (map01200)

Modules
  Pentose phosphate pathway (Pentose phosphate cycle) (M00004)
  Pentose phosphate pathway, oxidative phase, glucose-6P => ribulose-5P (M00006)

Functional classification
  Enzymes > 1. Oxidoreductases > 1.1  Acting on the CH-OH group of donors > 1.1.1  With NAD+ or NADP+ as acceptor > 1.1.1.388  glucose-6-phosphate dehydrogenase (NAD+)

Cross-references
  COG: COG0451

References
  Pickl A and Schonheit P. The oxidative pentose phosphate pathway in the haloarchaeon Haloferax volcanii involves a novel type of glucose-6-phosphate dehydrogenase - The archaeal Zwischenferment. FEBS Lett 589:1105-11 (2015) doi:10.1016/j.febslet.2015.03.026
